A compound

Properties
- Formula: C11H11NO3
- Exact mass: 205.0739
- Mol weight: 205.21

Reactions
- this compound + NAD+ <=> Indolepyruvate + NADH + H+ (R12256, EC 1.1.1.110)
- 3-(Indol-3-yl)acryloyl-CoA + this compound <=> 3-Indoleacrylate + (R)-3-(Indol-3-yl)lactoyl-CoA (R12493, EC 2.8.3.17)

Pathways
- Tryptophan metabolism (map00380)
- Metabolic pathways (map01100)

This compound is (R)-(Indol-3-yl)lactate.
KEGG compound C22006
Also called: (R)-3-(Indol-3-yl)lactate

Cross-references
- PubChem: 384585066
- PDB-CCD: 4Z9[PDBj]
